3-dehydroquinate synthase (gene AROB, UniProt A0Q706, HMDBP12860); also called DHQS

Organism: Francisella tularensis subsp. novicida U112
EC: 4.2.3.4
Specific function: Catalyzes the conversion of 3-deoxy-D-arabino-heptulosonate 7-phosphate (DAHP) to dehydroquinate (DHQ).
Domains: DHQ_synthase (PF01761)

Associated metabolites
D-Erythrose

Pathways
Biosynthesis of amino acids (map01230); Biosynthesis of secondary metabolites (map01110); chorismate biosynthesis; Phenylalanine, tyrosine and tryptophan biosynthesis (map00400)

Gene Ontology
Biological process: cellular amino acid biosynthetic process; aromatic amino acid family biosynthetic process; chorismate biosynthetic process
Cellular component: cytoplasm
Molecular function: nucleotide binding; metal ion binding; 3-dehydroquinate synthase activity

References
PMID 17550600